L-tryptophan biosynthesis in Bacillus cereus (strain Q1)

Class: Amino-acid biosynthesis

Sub-pathway: L-tryptophan from chorismate
Step 2 of 5: Anthranilate phosphoribosyltransferase, gene trpD (BCQ_1301), UniProt B9IU35, EC 2.4.2.18
  N-(5-phospho-beta-D-ribosyl)anthranilate + diphosphate = 5-phospho-alpha-D-ribose 1-diphosphate + anthranilate [RHEA:11768]
  Cofactors: Mg(2+)
  Evidence for the pathway: by sequence model
Step 3 of 5: N-(5'-phosphoribosyl)anthranilate isomerase, gene trpF (BCQ_1303), UniProt B9IU37, EC 5.3.1.24
  N-(5-phospho-beta-D-ribosyl)anthranilate = 1-(2-carboxyphenylamino)-1-deoxy-D-ribulose 5-phosphate [RHEA:21540]
  Evidence for the pathway: by sequence model
Step 4 of 5: Indole-3-glycerol phosphate synthase, gene trpC (BCQ_1302), UniProt B9IU36, EC 4.1.1.48
  1-(2-carboxyphenylamino)-1-deoxy-D-ribulose 5-phosphate + H(+) = (1S,2R)-1-C-(indol-3-yl)glycerol 3-phosphate + CO2 + H2O [RHEA:23476]
  Evidence for the pathway: by sequence model
Step 5 of 5: Tryptophan synthase beta chain, gene trpB (BCQ_1304), UniProt B9IU38, EC 4.2.1.20
  (1S,2R)-1-C-(indol-3-yl)glycerol 3-phosphate + L-serine = D-glyceraldehyde 3-phosphate + L-tryptophan + H2O [RHEA:10532]
  Cofactors: pyridoxal 5'-phosphate
  Function: The beta subunit is responsible for the synthesis of L-tryptophan from indole and L-serine.
  Evidence for the pathway: by sequence model
